A biochemical reaction

Equation:
ATP + L-Histidine + beta-Alanine <=> ADP + Orthophosphate + Carnosine

Compounds:
  ATP (C00002, C10H16N5O13P3)
  ADP (C00008, C10H15N5O10P2)
  Orthophosphate (C00009, H3PO4)
  beta-Alanine (C00099, C3H7NO2)
  L-Histidine (C00135, C6H9N3O2)
  Carnosine (C00386, C9H14N4O3)

Substrate-product pairs:
  ATP / ADP (RC00002)
  L-Histidine / Carnosine (RC00064)
  beta-Alanine / Carnosine (RC00090)

Pathways:
  Histidine metabolism (map00340)
  beta-Alanine metabolism (map00410)
  Metabolic pathways (map01100)

Name of this reaction: L-histidine:beta-alanine ligase (ADP-forming)
KEGG reaction R01164

Enzymes:
  carnosine synthase (EC 6.3.2.11)

Orthologs:
  carnosine synthase (CRNS1, ATPGD1, K14755): human CARNS1

Cross-references:
  RHEA: 19300
